Possible Homo sapiens genes, matched automatically to the figure's text: MUC1, EGFR, CTNNB1, GRB2, RAB31, NUP62

Caption: MUC1 has demonstrated to be internalization by using clathrin and caveolin-mediated pathway, which is dependent on Rab5a, an early endosome marker. MUC1 has many interacting partners including EGFR family proteins, AP-2, Grb2 and β-catenin. MUC1 possesses a γ-secretase cleavage site and get cleaved in early endosome: (A) Cleaved MUC1-C, which is still in contact with β-catenin, travels to nucleus to increase the transcription of various genes that are regulated by the TCF promoter; MUC1-C interacts with heat shock proteins for mitochondrial (B) and lysosomal (C) translocation resulting in reduced cell death response to DNA damage and cathepsin mediated apoptosis, respectively; (D) MUC1, like other glycoproteins, undergoes multiple rounds of sialylation and glycosylation while continuing on the itinerary to the Golgi. MUC1 also has a CQCRRK sequence motif, which undergoes palmitoylation. These post-translational modifications and interacting protein partners play important roles in deciding the fate of MUC1.
Paper: Altered Mucins (MUC) Trafficking in Benign and Malignant Conditions. Suhasini Joshi, et al. Oncotarget. 2014 Sep;5(17):7272-7284. PMC4202122, F2
Pathway figure: Altered Mucins (MUC) Trafficking in Benign and Malignant Conditions
